Menaquinone biosynthesis in Paracoccus denitrificans (strain Pd 1222)

Class: Quinol/quinone metabolism

Sub-pathway: menaquinol from 1,4-dihydroxy-2-naphthoate
Step 2 of 2: Ubiquinone/menaquinone biosynthesis C-methyltransferase UbiE, gene ubiE (Pden_4511), UniProt A1BAN1, EC 2.1.1.163, 2.1.1.201
  a 2-demethylmenaquinol + S-adenosyl-L-methionine = a menaquinol + S-adenosyl-L-homocysteine + H(+) [RHEA:42640]
  a 2-methoxy-6-(all-trans-polyprenyl)benzene-1,4-diol + S-adenosyl-L-methionine = a 5-methoxy-2-methyl-3-(all-trans-polyprenyl)benzene-1,4-diol + S-adenosyl-L-homocysteine + H(+) [RHEA:28286]
  Function: Methyltransferase required for the conversion of demethylmenaquinol (DMKH2) to menaquinol (MKH2) and the conversion of 2-polyprenyl-6-methoxy-1,4-benzoquinol (DDMQH2) to 2-polyprenyl-3-methyl-6-methoxy-1,4-benzoquinol (DMQH2).
  Evidence for the pathway: by sequence model
